Wheat germ agglutinin-conjugated liposomes incorporated with cardiolipin to improve neuronal survival in Alzheimer’s disease treatment.
Wheat germ agglutinin-conjugated liposomes incorporated with cardiolipin to improve neuronal survival in Alzheimer’s disease treatment. Yung-Chih Kuo, et al. Int J Nanomedicine. 2017;12:1757-1774. PMC5340244, F4

Representative illustration of the therapeutics used to promote the pathway of cell survival and to inhibit the pathway of apoptosis.Abbreviations: Aβ, β-amyloid peptide; CREB, cAMP response element binding protein; JNK, c-Jun N-terminal kinase; ERK5, extracellular signal-regulated kinase 5; MEK5, MAP/ERK kinase 5; NGF, nerve growth factor; TrkA, tyrosine kinase receptor type 1.

Candidate Homo sapiens genes, from OCR of the figure and alias matching: CREB3, NTRK1, CREB3L2, CREB1, CREB5, MAPK7, ATF1, MAPK8, MAPK9, CREB3L4, CREM, ATF2, CREB3L3, MAPT, MAPK12, NGF, MAPK11, CREB3L1, MAPK14, MAPK13, MAPK10, MAP2K5
